A logical model

Compartments: extracellular; cytosol

Species
- TCRlig: symbol S_2; in extracellular; fixed. Ligand of T cell receptor (peptide-MHC complex or antibody) There are multiple ligands that bind to the various T cells. Class I peptide-MHC complexes display to and are recognized by CD8+ T cells. Class II peptide MHC co
- CD45: symbol S_30; in extracellular; fixed. Protein Tyrosine Phosphatase, receptor type, C UniProt ID: P08575
- CD8: symbol S_38; in extracellular; fixed. CD8a molecule [Homo sapiens (human)]
- ERK: symbol S_1; in cytosol; initial 0; levels 0-1. From the paper [1]: MAPK1 = mitogen-activated protein kinase 1 UniProt ID: P28482 Gene Name: MAPK1 Gene ID: 5594 MAPK3 = mitogen-activated protein kinase 3
- SEK: symbol S_3; in cytosol; initial 0; levels 0-1. Also known as MKK4 or MAP2K4. Uniprot ID: P45985
- Ca: symbol S_4; in cytosol; initial 0; levels 0-1. Calcium Ion PubChem ID:
- Rsk: symbol S_5; in cytosol; initial 0; levels 0-1. RPS6KA1 = ribosomal protein S6 kinase, 90kDa, polypeptide 1 UniProt ID: Q15418 Gene Name: RPS6KA1 Gene ID: 6195 RPS6KA2 = ribosomal protein S6 kinase, 90kDa, polypeptide 2
- Itk: symbol S_6; in cytosol; initial 0; levels 0-1. IL2-inducible T-cell kinase Tyrosine-protein kinase ITK/TSK UniProt ID: Q08881 Gene Name: ITK
- Grb2Sos: symbol S_7; in cytosol; initial 0; levels 0-1. Complex between Grb2 and SOS Growth factor receptor-bound protein 2 UniProt Acces
- LAT: symbol S_8; in cytosol; initial 0; levels 0-1. Linker for Activation of T-cells UniProt ID: O43561 Gene Name: LAT Gene ID: 27040
- cCbl: symbol S_9; in cytosol; initial 0; levels 0-1. Cas-Br-M (murine) ecotropic retroviral transforming sequence Protein Product Name: Kynurenine--oxoglutarate
- Ras: symbol S_10; in cytosol; initial 0; levels 0-1. Raspberry Ras-like protein 2 (RAS) UniProt ID: P04388 Gene Name: ras
- RasGRP1: symbol S_11; in cytosol; initial 0; levels 0-1. RAS guanyl-releasing protein 1 UniPro
- TCRbind: symbol S_12; in cytosol; initial 0; levels 0-1. binding of the peptide to TCR
- MEK: symbol S_13; in cytosol; initial 0; levels 0-1. mitogen-activated protein kinase kinase 1 MAP2K5: UniProt Accession ID: Q13163 MAP2K6: UniProt Accession ID: P52564 MAP2K3: UniProt Accession ID: P467
- PKCth: symbol S_14; in cytosol; initial 0; levels 0-1. Protein kinase C theta type UniProt ID: Q04759 Gene Name: PKC
- Rlk: symbol S_15; in cytosol; initial 0; levels 0-1
- Fos: symbol S_16; in cytosol; initial 0; levels 0-1. FBJ murine osteosarcoma viral oncogene homolog UniProt ID: P01100 Gene Name: FOS Gene ID: 2353
- AP1: symbol S_17; in cytosol; initial 0; levels 0-1. AP-1 complex subunit gamma-1 UniProt ID: O43747 Gene Name: JUN Gene ID: 3725
- Calcin: symbol S_18; in cytosol; initial 0; levels 0-1. Calcineurin Heterodimer composed of one catalytic subunit and one regulatory subunit.
- PLCg_bind: symbol S_19; in cytosol; initial 0; levels 0-1. PLCg(bind) refers to PLCgamma1 bound to LAT UniProt ID: P19174 Gene Name: PLCG1
- PLCg_act: symbol S_20; in cytosol; initial 0; levels 0-1. Active form of PLCg1 UniProt ID: P19174 Gene Name: PLCG1 Gene ID: 5335
- Jun: symbol S_21; in cytosol; initial 0; levels 0-1. Transcription factor AP-1, jun proto-oncogene UniProt ID: P05412 Gene Name: JUN Gene ID: 3725
- IkB: symbol S_22; in cytosol; initial 0; levels 0-1. Represents the inhibitor of nuclear factor kappa-B. Inhibitor of nuclear factor kappa-B kinase subunit beta UniProt ID: O14920 Gene Name:&nb
- Nfkb: symbol S_23; in cytosol; initial 0; levels 0-1. nuclear factor of kappa light polypeptide gene enhancer in B-cells 1 & RELA

This is T-Cell Signaling 2006 (SBML model, repository sybila/biodivine-boolean-models).

Publication: PMID 16464248

Background Structural analysis of cellular interaction networks contributes to a deeper understanding of network-wide interdependencies, causal relationships, and basic functional capabilities. While the structural analysis of metabolic networks is a well-established field, similar methodologies have been scarcely developed and applied to signaling and regulatory networks. Results We propose formalisms and methods, relying on adapted and partially newly introduced approaches, which facilitate a structural analysis of signaling and regulatory networks with focus on functional aspects. We use two different formalisms to represent and analyze interaction networks: interaction graphs and (logical) interaction hypergraphs. We show that, in interaction graphs, the determination of feedback cycles and of all the signaling paths between any pair of species is equivalent to the computation of elementary modes known from metabolic networks. Knowledge on the set of signaling paths and feedback loops facilitates the computation of intervention strategies and the classification of compounds into activators, inhibitors, ambivalent factors, and non-affecting factors with respect to a certain species. In some cases, qualitative effects induced by perturbations can be unambiguously predicted from the network scheme. Interaction graphs however, are not able to capture AND relationships which do frequently occur in interaction networks. The consequent logical concatenation of all the arcs pointing into a species leads to Boolean networks. For a Boolean representation of cellular interaction networks we propose a formalism based on logical (or signed) interaction hypergraphs, which facilitates in particular a logical steady state analysis (LSSA). LSSA enables studies on the logical processing of signals and the identification of optimal intervention points (targets) in cellular networks. LSSA also reveals network regions whose parametrization and initial states are crucial for the dynamic behavior. We have implemented these methods in our software tool CellNetAnalyzer (successor of FluxAnalyzer) and illustrate their applicability using a logical model of T-Cell receptor signaling providing non-intuitive results regarding feedback loops, essential elements, and (logical) signal processing upon different stimuli. Conclusion The methods and formalisms we propose herein are another step towards the comprehensive functional analysis of cellular interaction networks. Their potential, shown on a realistic T-cell signaling model, makes them a promising tool. (part 1 of 2)